chrnb4 (ZFIN:ZDB-GENE-120809-1)
Organism: Danio rerio
Type: Gene Ontology causal activity model

Other statements:
- chrnb4 (contributes to acetylcholine receptor activity) [direct assay: PMID 22580045]
- chrnb4 (part of acetylcholine-gated channel complex) [direct assay: PMID 22580045]